Protein complexes predicted from mass spectrometry experiments, hu.MAP 3.0, confidence level 5 of 6 (1 is the highest)
Organism: Homo sapiens
Each line gives the genes, then the name.

ICAM1, HYAL1, SURF1, NMNAT2 -> Complex 10594.1
RNASE1, HNRNPA1, HNRNPA2B1, HNRNPH3, HNRNPA3, HNRNPA0, HNRNPD, HNRNPA1L2, HNRNPAB -> Complex 10595.1
HDDC2, NHLRC2, ZDHHC16, PDXP -> Complex 10596.1
CEP290, CCP110, IQCB1, KIF24, PHLDB3, CEP97 -> Complex 10597.1
DEGS1, VCP, NPLOC4, UFD1, VCPKMT -> Complex 10598.1
GTPBP6, NUDT3, SPRR1B, SPRR1A, DECR1, MRM1, TRMT10C, HSD17B10, ELAC2, SLC35B3 -> Complex 10599.1
CEBPB, ATF4, DDIT3, CEBPA, CEBPG -> Complex 10600.1
SNAP29, STX1A, PPFIBP2, STXBP6 -> Complex 10601.1
NDUFS5, AIFM1, TXN, AK2, GFER, TOR1AIP1, CHCHD4, KLF6, CAMTA1 -> Complex 10602.1
SPMIP6, NIF3L1, MMADHC -> Complex 10603.1
PI3, PPP2R2B, SERTAD2, IER5L, IER5, ATOSB, SKA3, SKA2, SKA1, PPP2R2C -> Complex 10604.1
PSMD9, TRAF5, UNC13B, PSMC3, CCDC40, STKLD1, ANKRD26 -> Complex 10605.1
PIR, STX11, STXBP1, STXBP2, STX19, WRNIP1, PDZRN3, STXBP5L -> Complex 10606.1
ATP1A1, SLC25A5, SSR4, SEC61B, SLC25A3, SLC7A5, CHPT1, ATP5MK, ATAD3A -> Complex 10607.1
N4BP1, PNMT, ESRP1, RBPMS2, SMG6, RBPMS, HAO2 -> Complex 10608.1
ATP2C2, CHRM3, ATP1A4, C5orf24 -> Complex 10609.1
KLKB1, ZNF76, GRHL1, ZBTB1 -> Complex 10610.1
C1orf226, AHCYL1, NOS1AP, ZRANB2, PIP4K2A, PIP4K2B, GRM3, NOLC1, CHD9, PLCD3, PIP4K2C, PNISR, NFKBIL1 -> Complex 10611.1
DCAF8L1, DCAF8L2, RBX1, CUL4A, CUL4B, DDB1, DCAF6, DCAF8, BRWD3, WDTC1, TENT5A, CRBN, DDA1, DCAF16 -> Complex 10612.1
SULF2, DLL3, PDP2 -> Complex 10613.1
PDE6D, UBL3, LMNA, LMNB1, ARL3, LMNB2, TBC1D10A, INPP5E, FBXO10 -> Complex 10614.1
SEC24B, C8G, TMEM255A, TRPC5 -> Complex 10615.1
ESPN, TSLIG3B, BAIAP2L1, DNAI1 -> Complex 10616.1
NPTX2, UBASH3B, RCHY1, MSRA -> Complex 10617.1
USP9Y, JAKMIP1, DCLRE1C -> Complex 10618.1
N4BP1, RBPMS2, SMG6, RBPMS, HAO2 -> Complex 10619.1
PDPK1, ADARB1, ZNF354B, TBL2 -> Complex 10620.1
B4GALNT4, INSL5 -> Complex 10621.1
DENND11, AMD1, ADCYAP1, GADD45A, FREM2, FAT4, PCSK1N, DKKL1, PCDHGA11 -> Complex 10622.1
COX7A2L, UQCRQ, MT-CYB, MT-CO1, MT-CO2, MT-CO3, UQCRH, COX6C, COX6A1, UNG, COX4I1, COX7A2, COX6B1, UQCRB, COX7C, COX5A, UQCRC2, UQCRC1, UQCRFS1, LYRM7, SHISA2, NDUFAF7, PTGES2, UQCR10 -> Complex 10623.1
PKD2, ARMC10, LHFPL5, PKD2L2 -> Complex 10624.1
RBM47, APOBEC3D, HNRNPDL, HNRNPR, SYNCRIP, HNRNPCL1, DUSP11, KHDRBS3, PTBP3, HNRNPC, HNRNPA1, PABPC4L, HNRNPL, HNRNPA2B1, RBMS1, HNRNPH3, RBMX, MATR3, HNRNPA3, ADAR, HNRNPK, ADARB1, KHDRBS1, ILF2, ILF3, ELAVL2, MKRN3, HNRNPA0, PABPC4, HNRNPD, ELAVL3, PUM1, RBMS2, ELAVL1, HNRNPUL2, PABPC1L, ZNF326, RBM45, APOBEC3F, SUGP2, GSPT2, PUM2, LARP4B, UPF1, ZFR, STRBP, HNRNPAB, PAIP2, MKRN2, PAIP1, PRMT8, ZCCHC3, FAM120A, APOBEC3B, RALY, PAIP2B, IGF2BP2 -> Complex 10625.1
BRAP, KLHDC3, MOCS1 -> Complex 10626.1
GNAT3, HRAS, RAB5C, OTUD3 -> Complex 10627.1
CHRM4, GSPT1, IREB2, CLK2, ETF1, PABPC1L, GPALPP1, GSPT2, SRSF12, MKRN2 -> Complex 10628.1
ALAS1, NPTX2, UBASH3B, RCHY1, MSRA -> Complex 10629.1
CHAD, PODN, CNPY4, RXFP1 -> Complex 10630.1
DDX3Y, NEMF, EIF5B, DDX5, DEK, G3BP1, PDAP1, UBAP2L, CAPRIN1, USP10, TSLIG3B, UBAP2, FOCAD, YTHDF3, MTDH, ZNF598, SERBP1, TSLIG3A, DDX1, CCDC124, TMA16, TSLIG2, LSG1, AVEN, NOB1, G3BP2, RTRAF, RTCB -> Complex 10631.1
LPL, EEF2KMT, MTRFR, HEMK1 -> Complex 10632.1
MECP2, RABL6, BAZ1A, CAPN6 -> Complex 10633.1
